Organism: Escherichia coli K-12 MG1655
Source: ECMDB

Proteins:
D-xylose-proton symporter (xylE, b4031, P0AGF4); Xylose isomerase (xylA, b3565, P00944); Xylulose kinase (xylB, b3564, P09099)

Metabolites:
ADP; Adenosine triphosphate; Hydrogen ion; L-Threo-2-pentulose; Xylulose 5-phosphate

Pathway: Xylose Degradation I (PW002105)